Curated chemical-gene interactions, Comparative Toxicogenomics Database
Organism: Mus musculus

The compound results in decreased expression of mRNA:
- B2m, Casp9, Ccl22, Ccl5, Cd83, Cd86, Cxcr4, Gpx7, Gsk3b, Hmgb1, Il12b, Nfkb1, Nrf1, Sod2, Txnrd2 (PMID 28219650)
- Cebpa, Fas, Lpl, Pparg, Scd1, Srebf1 (PMID 21401097)

The compound affects the expression of mRNA:
- Ccl20, Ccl3, Ccl4, Cxcl1, Gpx1, Gpx2, Gpx5, Gpx6, Gstt1, Ifng, Il10, Il12a, Keap1, Nos2 (PMID 28219650)

The compound results in increased expression of mRNA:
- Cat, Cd80, Cxcl10, Gsr, Gsta4, Gstm1, Hmox1, Il1a, Il1b, Nqo1 (PMID 28219650)
- Mif, Tgfb1 (PMID 11244134)

The compound results in increased activity of protein:
- Mpo (PMID 21466812)
- Nfe2l2 (PMID 31187328)
- Slc2a1 (PMID 20955755)
- Trpa1 (PMID 15046718)

The compound results in increased expression of protein:
- Cd86, Ifng (PMID 11244134)

The compound affects the expression of protein:
- Nfe2l2 (PMID 28219650)

Interactions in context:
- the compound inhibits the reaction [Lipopolysaccharides results in increased phosphorylation of AKT1 protein] (PMID 20467561)
- NFE2L2 protein promotes the reaction [the compound results in increased expression of CAT mRNA] (PMID 28219650)
- NFE2L2 protein inhibits the reaction [the compound results in increased expression of CCL3 mRNA] (PMID 28219650)
- NFE2L2 protein inhibits the reaction [the compound results in increased expression of CXCL1 mRNA] (PMID 28219650)
- NFE2L2 protein inhibits the reaction [the compound results in increased expression of CXCL10 mRNA] (PMID 28219650)
- dorsomorphin inhibits the reaction [the compound results in decreased expression of FAS mRNA] (PMID 21401097)
- NFE2L2 protein promotes the reaction [the compound results in increased expression of GPX1 mRNA] (PMID 28219650)
- NFE2L2 protein promotes the reaction [the compound results in increased expression of GPX2 mRNA] (PMID 28219650)
- NFE2L2 protein promotes the reaction [the compound results in increased expression of GPX5 mRNA] (PMID 28219650)
- NFE2L2 protein promotes the reaction [the compound results in increased expression of GPX6 mRNA] (PMID 28219650)
- NFE2L2 protein promotes the reaction [the compound results in increased expression of GSR mRNA] (PMID 28219650)
- the compound inhibits the reaction [1-Methyl-4-phenylpyridinium results in decreased expression of HMOX1 protein] (PMID 31187328)
- the compound inhibits the reaction [Lipopolysaccharides results in increased expression of IFNB1 mRNA] (PMID 17920563)
- NFE2L2 protein inhibits the reaction [the compound results in increased expression of IL12A mRNA] (PMID 28219650)
- the compound inhibits the reaction [Lipopolysaccharides results in increased expression of IL1B mRNA] (PMID 20467561)
- NFE2L2 protein inhibits the reaction [the compound results in increased expression of IL1B mRNA] (PMID 28219650)
- the compound inhibits the reaction [lipopolysaccharide, Escherichia coli O111 B4 results in increased secretion of IL6 protein] (PMID 17868967)
- the compound inhibits the reaction [Lipopolysaccharides results in increased activity of IRF3 protein] (PMID 17920563)
- the compound inhibits the reaction [lipopolysaccharide, Escherichia coli O111 B4 results in increased phosphorylation of MAPK1 protein] (PMID 17868967)
- the compound inhibits the reaction [lipopolysaccharide, Escherichia coli O111 B4 results in increased phosphorylation of MAPK3 protein] (PMID 17868967)
- the compound inhibits the reaction [lipopolysaccharide, Escherichia coli O111 B4 results in increased phosphorylation of MAPK8 protein] (PMID 17868967)
- the compound inhibits the reaction [lipopolysaccharide, Escherichia coli O111 B4 results in increased phosphorylation of MAPK9 protein] (PMID 17868967)
- 2-(1,3-dimethyl-2,6-dioxo-1,2,3,6-tetrahydro-7H-purin-7-yl)-N-(4-isopropylphenyl)acetamide inhibits the reaction [the compound results in increased activity of MPO protein] (PMID 21466812)
- Camphor inhibits the reaction [the compound results in increased activity of MPO protein] (PMID 21466812)
- Ruthenium Red inhibits the reaction [the compound results in increased activity of MPO protein] (PMID 21466812)
- the compound inhibits the reaction [Lipopolysaccharides results in increased expression of MYD88 mRNA] (PMID 18306459)
- the compound inhibits the reaction [Poly I-C results in increased expression of MYD88 mRNA] (PMID 18306459)
- the compound inhibits the reaction [1-Methyl-4-phenylpyridinium results in decreased expression of NFE2L2 protein] (PMID 31187328)
- NFE2L2 affects the susceptibility to the compound (PMID 23564646)
- NFE2L2 protein inhibits the reaction [the compound results in decreased abundance of Glutathione] (PMID 28219650)
- NFE2L2 protein inhibits the reaction [the compound results in increased abundance of Reactive Oxygen Species] (PMID 28219650)
- NFE2L2 protein promotes the reaction [the compound results in increased expression of NOS2 mRNA] (PMID 28219650)
- the compound inhibits the reaction [Lipopolysaccharides results in increased phosphorylation of NFKBIA protein] (PMID 20467561)
- the compound inhibits the reaction [Lipopolysaccharides results in increased expression of NOS2 mRNA] (PMID 20467561)
- the compound inhibits the reaction [Lipopolysaccharides results in increased phosphorylation of PDK1 protein] (PMID 20467561)
- the compound inhibits the reaction [Lipopolysaccharides results in increased expression of PTGS2 protein] (PMID 17920563)
- [the compound co-treated with Glucose deficiency] results in decreased activity of SLC2A1 protein (PMID 20955755)
- Cysteine inhibits the reaction [[the compound co-treated with Glucose deficiency] results in decreased activity of SLC2A1 protein] (PMID 20955755)
- Mercaptoethanol inhibits the reaction [[the compound co-treated with Glucose deficiency] results in decreased activity of SLC2A1 protein] (PMID 20955755)
- the compound inhibits the reaction [1-Methyl-4-phenylpyridinium results in increased expression of SNCA protein] (PMID 31187328)
- dorsomorphin inhibits the reaction [the compound results in decreased expression of SREBF1 mRNA] (PMID 21401097)
- the compound inhibits the reaction [1-Methyl-4-phenylpyridinium results in decreased expression of TH protein] (PMID 31187328)
- the compound inhibits the reaction [Poly I-C results in increased expression of TLR3 mRNA] (PMID 18306459)
- the compound inhibits the reaction [Lipopolysaccharides promotes the reaction [TLR4 protein binds to TLR4 protein]] (PMID 17920563)
- the compound inhibits the reaction [Lipopolysaccharides results in increased expression of TLR4 mRNA] (PMID 18306459)
- the compound inhibits the reaction [lipopolysaccharide, Escherichia coli O111 B4 results in increased secretion of TNF protein] (PMID 17868967)
- the compound inhibits the reaction [Lipopolysaccharides results in increased expression of TNF mRNA] (PMID 20467561)
- the compound inhibits the reaction [lipoteichoic acid results in increased secretion of TNF protein] (PMID 17868967)
- the compound inhibits the reaction [Lipopolysaccharides results in increased expression of TRAF6 mRNA] (PMID 18306459)
- 1-(6-((3-methoxyestra-1,3,5(10)-trien-17-yl)amino)hexyl)-1H-pyrrole-2,5-dione inhibits the reaction [the compound results in increased activity of TRPA1 protein] (PMID 15046718)
- 2-(1,3-dimethyl-2,6-dioxo-1,2,3,6-tetrahydro-7H-purin-7-yl)-N-(4-isopropylphenyl)acetamide inhibits the reaction [the compound results in increased activity of TRPA1 protein] (PMID 21689654)
- the compound binds to and results in increased activity of TRPA1 protein (PMID 17991581)
- isopentenyl pyrophosphate inhibits the reaction [the compound results in increased activity of TRPA1 protein] (PMID 21353389)
- Ruthenium Red inhibits the reaction [the compound results in increased activity of TRPA1 protein] (PMID 15046718)
- TRPA1 affects the susceptibility to the compound (PMID 20442136)
- TRPA1 protein results in increased susceptibility to the compound (PMID 15046718)

Effects on cell and tissue processes:
- the compound affects glutathione metabolic process, in Bone Marrow Cells, Dendritic Cells, Cells, Cultured (PMID 28219650)
- [the compound affects glutathione metabolic process] which results in decreased abundance of Glutathione, in Bone Marrow Cells, Dendritic Cells, Cells, Cultured (PMID 28219650)
- the compound results in increased positive regulation of dendritic cell apoptotic process, in Bone Marrow Cells, Dendritic Cells, Cells, Cultured (PMID 28219650)
- NFE2L2 protein inhibits the reaction [the compound results in increased positive regulation of dendritic cell apoptotic process], in Bone Marrow Cells, Dendritic Cells, Cells, Cultured (PMID 28219650)
- the compound results in increased positive regulation of lymphocyte proliferation, in Lymph Nodes, Lymphocytes (PMID 20677212)
- the compound results in increased positive regulation of lymphocyte proliferation, in Lymph Nodes (PMID 33301901)
- the compound results in decreased positive regulation of mitochondrial membrane potential, in Bone Marrow Cells, Dendritic Cells, Cells, Cultured (PMID 28219650)
- NFE2L2 protein inhibits the reaction [the compound results in decreased positive regulation of mitochondrial membrane potential], in Bone Marrow Cells, Dendritic Cells, Cells, Cultured (PMID 28219650)
- the compound results in increased positive regulation of reactive oxygen species biosynthetic process, in Bone Marrow Cells, Dendritic Cells, Cells, Cultured (PMID 28219650)

Compound: cinnamaldehyde (MeSH C012843)
